nephrosis
Rattus norvegicus, PhosphoSitePlus disease-associated sites

Proteins with increased modification (1):
- Kirrel1 (kirre like nephrin family adhesion molecule 1): Y638-p increased; Y637-p increased; PMID 18258597

Proteins with decreased modification (1):
- Nphs1 (NPHS1 adhesion molecule, nephrin): Y1228-p decreased; Y1204-p decreased; PMID 18256598
